Pathway: 2-dehydro-3-deoxy-D-gluconate degradation
Organism: Pseudoalteromonas atlantica (strain T6c / ATCC BAA-1087)

Class: Carbohydrate acid metabolism

Sub-pathway: D-glyceraldehyde 3-phosphate and pyruvate from 2-dehydro-3-deoxy-D-gluconate
Step 2 of 2: 2-dehydro-3-deoxy-phosphogluconate aldolase, gene Patl_0974, UniProt Q15X88, EC 4.1.2.14
  2-dehydro-3-deoxy-6-phospho-D-gluconate = D-glyceraldehyde 3-phosphate + pyruvate [RHEA:17089]
  Evidence for the pathway: by similarity
